Reaction: carbamoyl phosphate (MNXM138) + (S)-2-ureidoglycine (MNXM729985) = H(+) (MNXM1) + allantoate (MNXM584) + phosphate (MNXM9)
Mass and charge balanced.

The same reaction in each source database:
- KEGG: Allantoate + Orthophosphate <=> (S)-Ureidoglycine + Carbamoyl phosphate
- MetaCyc: carbamoyl phosphate + (S)-ureidoglycine <= phosphate + allantoate + H+
- Rhea: (S)-2-ureidoglycine + carbamoyl phosphate = allantoate + phosphate + H(+)

Names: ureidoglycine carbamoyltransferase
EC numbers: 2.1.3.16 (ureidoglycine carbamoyltransferase)
Source identifiers: KEGG R12703, MetaCyc RXN-22464, Rhea 69388
MetaNetX MNXR192781
